EC 2.7.10.1: receptor protein-tyrosine kinase (BRENDA) (part 10 of 17)

Moulder, S.L.; Craft, B.S.; Hortobagyi, G.N. Inhibition of receptor tyrosine kinases in combination with chemotherapy for the treatment of breast cancer (2008), Anticancer Agents Med. Chem., 8, 481-487.
Organisms: Homo sapiens
Source tissue: breast cancer cell
Application: drug development (inhibitors of tyrosine kinases, offer the opportunity to reverse chemotherapy resistance and enhance response in patients with localized and advanced breast cancer)
Names used: receptor tyrosine kinase

Sheth, P.R.; Hays, J.L.; Elferink, L.A.; Watowich, S.J. Biochemical basis for the functional switch that regulates hepatocyte growth factor receptor tyrosine kinase activation (2008), Biochemistry, 47, 4028-4038.
Organisms: Chlorocebus aethiops
Protein: MET (Q2IBA6)
Activators (+): hepatocyte growth factor (activation of c-MET occurs in response to binding the physiological ligand hepatocyte growth factor); internalin B (activation of c-MET occurs in response to binding the internalin B protein of Listeria monocytogenes); ligand-dependent nonlinear increase in the level of c-MET phosphorylation in serum-starved Vero cells. c-MET activation response is sensitive to the dimer autophosphorylation rate. Stimulated monomeric c-MET, although clearly an active kinase molecule, is incapable of existing in an activated (i.e., phosphorylated, signaling competent) state due to synergistic effects of the biochemical properties associated with the c-MET monomeric state
Source tissue: Vero cell
Application: model of c-MET activation. Relative importance of the main regulatory processes that work in concert to sharply switch between an inactive and active c-MET state. Importance of dimerization mediated changes in c-MET kinetic, biochemical, and dephosphorylation properties for enabling activation specificity. Ligand-stimulated c-MET is a highly competent signaling species and its activation is sensitive to changes in its biochemical parameters
Names used: c-met; hepatocyte growth factor receptor

Haga, Y.; Hatanaka, K.; Hakomori, S.I. Effect of lipid mimetics of GM3 and lyso-GM3 dimer on EGF receptor tyrosine kinase and EGF-induced signal transduction (2008), Biochim. Biophys. Acta, 1780, 393-404.
Organisms: Homo sapiens
Activators (+): Epidermal growth factor (EGFR dimer is formed by activation)
Inhibitors (-): GM3 (inhibitory effect on tyrosine phosphorylation of both mono- and dimeric EGFR); lipid mimetic of GM3 (inhibitory effect on tyrosine phosphorylation of both mono- and dimeric EGFR); lipid mimetic of lyso-GM3 dimer (inhibitory effect on tyrosine phosphorylation of both mono- and dimeric EGFR); lyso-GM3 dimer (inhibitory effect on tyrosine phosphorylation of both mono- and dimeric EGFR. A lipid mimetic of lyso-GM3 dimer shows similar strong inhibitory effect on EGF-induced EGFR tyrosine kinase activity, and similar low cytotoxicity, as the authentic lyso-GM3 dimer. Inhibits more strongly than GM3 or a lipid mimetic of GM3)
Source tissue: A-431 cell
Subunits: dimer (2 * 170000)
Molecular weight: 170000 Da (2 * 170000); 340000 Da
Names used: EGF receptor tyrosine kinase; Egfr; epidermal growth factor receptor

Barlaam, B.; Acton, D.G.; Ballard, P.; Bradbury, R.H.; Cross, D.; Ducray, R.; Germain, H.; Hudson, K.; Klinowska, T.; Magnien, F.; Ogilvie, D.J.; Olivier, A.; Ross, H.S.; Smith, R.; Trigwell, C.B.; Vautier, M.; Wright, L. Neutral 5-substituted 4-indazolylaminoquinazolines as potent, orally active inhibitors of ErbB2 receptor tyrosine kinase (2008), Bioorg. Med. Chem. Lett., 18, 1799-1803.
Organisms: Homo sapiens
Protein: ERBB2 (P04626)
Inhibitors (-): (2R)-2-[(4-[[1-(1,3-thiazol-4-ylmethyl)-1H-indazol-5-yl]amino]quinazolin-5-yl)oxy]propanamide; (2R)-2-[(4-[[1-(3-fluorobenzyl)-1H-indazol-5-yl]amino]quinazolin-5-yl)oxy]-N,N-dimethylpropanamide; (2R)-2-[(4-[[1-(3-fluorobenzyl)-1H-indazol-5-yl]amino]quinazolin-5-yl)oxy]-N-methylpropanamide; (2R)-2-[(4-[[1-(pyridin-2-ylmethyl)-1H-indazol-5-yl]amino]quinazolin-5-yl)oxy]propanamide; (2R)-N,N-dimethyl-2-[(4-[[1-(1,3-thiazol-2-ylmethyl)-1H-indazol-5-yl]amino]quinazolin-5-yl)oxy]propanamide; (2R)-N,N-dimethyl-2-[(4-[[1-(1,3-thiazol-4-ylmethyl)-1H-indazol-5-yl]amino]quinazolin-5-yl)oxy]propanamide; (2R)-N,N-dimethyl-2-[(4-[[1-(pyridin-2-ylmethyl)-1H-indazol-5-yl]amino]quinazolin-5-yl)oxy]propanamide; (2R)-N,N-dimethyl-2-[[4-([3-methyl-4-[(6-methylpyridin-3-yl)oxy]phenyl]amino)quinazolin-5-yl]oxy]propanamide; (2R)-N-methyl-2-[(4-[[1-(1,3-thiazol-2-ylmethyl)-1H-indazol-5-yl]amino]quinazolin-5-yl)oxy]propanamide; (2R)-N-methyl-2-[(4-[[1-(pyridin-2-ylmethyl)-1H-indazol-5-yl]amino]quinazolin-5-yl)oxy]propanamide; (2S)-2-[(4-[[1-(3-fluorobenzyl)-1H-indazol-5-yl]amino]quinazolin-5-yl)oxy]-N,N-dimethylpropanamide; (2S)-N,N-dimethyl-2-[(4-[[1-(1,3-thiazol-2-ylmethyl)-1H-indazol-5-yl]amino]quinazolin-5-yl)oxy]propanamide; (2S)-N,N-dimethyl-2-[(4-[[1-(1,3-thiazol-4-ylmethyl)-1H-indazol-5-yl]amino]quinazolin-5-yl)oxy]propanamide; (2S)-N,N-dimethyl-2-[(4-[[1-(pyridin-2-ylmethyl)-1H-indazol-5-yl]amino]quinazolin-5-yl)oxy]propanamide; 5-(2-morpholin-4-yl-2-oxoethoxy)-N-[1-(pyridin-2-ylmethyl)-1H-indazol-5-yl]quinazolin-4-amine; 5-[(1R)-1-methyl-2-morpholin-4-yl-2-oxoethoxy]-N-[1-(1,3-thiazol-2-ylmethyl)-1H-indazol-5-yl]quinazolin-4-amine; 5-[(1R)-1-methyl-2-morpholin-4-yl-2-oxoethoxy]-N-[1-(1,3-thiazol-4-ylmethyl)-1H-indazol-5-yl]quinazolin-4-amine; 5-[(1R)-1-methyl-2-morpholin-4-yl-2-oxoethoxy]-N-[1-(pyridin-2-ylmethyl)-1H-indazol-5-yl]quinazolin-4-amine; 5-[(1R)-1-methyl-2-oxo-2-pyrrolidin-1-ylethoxy]-N-[1-(pyridin-2-ylmethyl)-1H-indazol-5-yl]quinazolin-4-amine; 5-[(1S)-1-methyl-2-morpholin-4-yl-2-oxoethoxy]-N-[1-(1,3-thiazol-2-ylmethyl)-1H-indazol-5-yl]quinazolin-4-amine; 5-[(1S)-1-methyl-2-morpholin-4-yl-2-oxoethoxy]-N-[1-(pyridin-2-ylmethyl)-1H-indazol-5-yl]quinazolin-4-amine; N,N-dimethyl-2-[(4-[[1-(pyridin-2-ylmethyl)-1H-indazol-5-yl]amino]quinazolin-5-yl)oxy]acetamide; N-[1-(3-fluorobenzyl)-1H-indazol-5-yl]-5-[(1R)-1-methyl-2-morpholin-4-yl-2-oxoethoxy]quinazolin-4-amine
Ki: 0.0000027 mM for 5-[(1R)-1-methyl-2-morpholin-4-yl-2-oxoethoxy]-N-[1-(1,3-thiazol-2-ylmethyl)-1H-indazol-5-yl]quinazolin-4-amine (inhibition versus erbB2 kinase)
IC50: 0.000006 mM for (2S)-2-[(4-[[1-(3-fluorobenzyl)-1H-indazol-5-yl]amino]quinazolin-5-yl)oxy]-N,N-dimethylpropanamide (inhibition versus erbB2 cellular autophosphorylation in MCF-7 cells); 0.000008 mM for (2R)-2-[(4-[[1-(3-fluorobenzyl)-1H-indazol-5-yl]amino]quinazolin-5-yl)oxy]-N,N-dimethylpropanamide (inhibition versus erbB2 cellular autophosphorylation in MCF-7 cells); 0.000008 mM for (2R)-N,N-dimethyl-2-[(4-[[1-(pyridin-2-ylmethyl)-1H-indazol-5-yl]amino]quinazolin-5-yl)oxy]propanamide (inhibition versus erbB2 kinase); 0.000012 mM for 5-[(1S)-1-methyl-2-morpholin-4-yl-2-oxoethoxy]-N-[1-(1,3-thiazol-2-ylmethyl)-1H-indazol-5-yl]quinazolin-4-amine (inhibition versus erbB2 cellular autophosphorylation in MCF-7 cells); 0.000022 mM for N-[1-(3-fluorobenzyl)-1H-indazol-5-yl]-5-[(1R)-1-methyl-2-morpholin-4-yl-2-oxoethoxy]quinazolin-4-amine (inhibition versus erbB2 cellular autophosphorylation in MCF-7 cells); 0.000023 mM for (2R)-N,N-dimethyl-2-[[4-([3-methyl-4-[(6-methylpyridin-3-yl)oxy]phenyl]amino)quinazolin-5-yl]oxy]propanamide (inhibition versus erbB2 cellular autophosphorylation in MCF-7 cells); 0.000024 mM for (2S)-N,N-dimethyl-2-[(4-[[1-(1,3-thiazol-2-ylmethyl)-1H-indazol-5-yl]amino]quinazolin-5-yl)oxy]propanamide (inhibition versus erbB2 cellular autophosphorylation in MCF-7 cells); 0.000026 mM for (2R)-N,N-dimethyl-2-[(4-[[1-(1,3-thiazol-2-ylmethyl)-1H-indazol-5-yl]amino]quinazolin-5-yl)oxy]propanamide (inhibition versus erbB2 cellular autophosphorylation in MCF-7 cells); 0.000032 mM for (2R)-2-[(4-[[1-(pyridin-2-ylmethyl)-1H-indazol-5-yl]amino]quinazolin-5-yl)oxy]propanamide (inhibition versus erbB2 cellular autophosphorylation in MCF-7 cells); 0.000043 mM for 5-[(1R)-1-methyl-2-morpholin-4-yl-2-oxoethoxy]-N-[1-(1,3-thiazol-2-ylmethyl)-1H-indazol-5-yl]quinazolin-4-amine (inhibition versus erbB2 cellular autophosphorylation in MCF-7 cells); 0.000051 mM for 5-[(1R)-1-methyl-2-morpholin-4-yl-2-oxoethoxy]-N-[1-(pyridin-2-ylmethyl)-1H-indazol-5-yl]quinazolin-4-amine (inhibition versus erbB2 cellular autophosphorylation in MCF-7 cells); 0.000057 mM for (2R)-2-[(4-[[1-(3-fluorobenzyl)-1H-indazol-5-yl]amino]quinazolin-5-yl)oxy]-N-methylpropanamide (inhibition versus erbB2 cellular autophosphorylation in MCF-7 cells); 0.000059 mM for (2R)-N-methyl-2-[(4-[[1-(pyridin-2-ylmethyl)-1H-indazol-5-yl]amino]quinazolin-5-yl)oxy]propanamide (inhibition versus erbB2 cellular autophosphorylation in MCF-7 cells); 0.00008 mM for (2S)-N,N-dimethyl-2-[(4-[[1-(pyridin-2-ylmethyl)-1H-indazol-5-yl]amino]quinazolin-5-yl)oxy]propanamide (inhibition versus erbB2 cellular autophosphorylation in MCF-7 cells); 0.00009 mM for (2R)-N,N-dimethyl-2-[(4-[[1-(pyridin-2-ylmethyl)-1H-indazol-5-yl]amino]quinazolin-5-yl)oxy]propanamide (inhibition versus erbB2 cellular autophosphorylation in MCF-7 cells); 0.00013 mM for (2S)-N,N-dimethyl-2-[(4-[[1-(1,3-thiazol-4-ylmethyl)-1H-indazol-5-yl]amino]quinazolin-5-yl)oxy]propanamide (inhibition versus erbB2 cellular autophosphorylation in MCF-7 cells); 0.00014 mM for (2R)-2-[(4-[[1-(1,3-thiazol-4-ylmethyl)-1H-indazol-5-yl]amino]quinazolin-5-yl)oxy]propanamide (inhibition versus erbB2 cellular autophosphorylation in MCF-7 cells); 0.00014 mM for 5-[(1S)-1-methyl-2-morpholin-4-yl-2-oxoethoxy]-N-[1-(pyridin-2-ylmethyl)-1H-indazol-5-yl]quinazolin-4-amine (inhibition versus erbB2 cellular autophosphorylation in MCF-7 cells); 0.00016 mM for 5-[(1R)-1-methyl-2-morpholin-4-yl-2-oxoethoxy]-N-[1-(1,3-thiazol-4-ylmethyl)-1H-indazol-5-yl]quinazolin-4-amine (inhibition versus erbB2 cellular autophosphorylation in MCF-7 cells); 0.00023 mM for (2R)-N,N-dimethyl-2-[(4-[[1-(1,3-thiazol-4-ylmethyl)-1H-indazol-5-yl]amino]quinazolin-5-yl)oxy]propanamide (inhibition versus erbB2 cellular autophosphorylation in MCF-7 cells); 0.00024 mM for (2R)-N-methyl-2-[(4-[[1-(1,3-thiazol-2-ylmethyl)-1H-indazol-5-yl]amino]quinazolin-5-yl)oxy]propanamide (inhibition versus erbB2 cellular autophosphorylation in MCF-7 cells)
Source tissue: MCF-7 cell
Application: drug development (new series of C-5 substituted indazolylaminoquinazolines as potent ErbB2 kinase inhibitors)
Names used: erbB2 receptor tyrosine kinase

Usui, T.; Ban, H.S.; Kawada, J.; Hirokawa, T.; Nakamura, H. Discovery of indenopyrazoles as EGFR and VEGFR-2 tyrosine kinase inhibitors by in silico high-throughput screening (2008), Bioorg. Med. Chem. Lett., 18, 285-288.
Organisms: Homo sapiens
Protein: EGFR (P00533), KDR (P35968)
Inhibitors (-): 1-(4-aminophenyl)-3-[3-(1,3-benzodioxol-5-yl)-4-oxo-2,4-dihydroindeno[1,2-c]pyrazol-5-yl]urea (61% inhibition of EGFR; 88% inhibition of KDR); 1-(4-aminophenyl)-3-[3-(3,4-dihydroxyphenyl)-4-oxo-2,4-dihydroindeno[1,2-c]pyrazol-5-yl]urea (50% inhibition of EGFR; 58% inhibition of KDR); 1-(4-aminophenyl)-3-[3-(4-hydroxyphenyl)-4-oxo-2,4-dihydroindeno[1,2-c]pyrazol-5-yl]urea (65% inhibition of EGFR; 73% inhibition of KDR); 1-(4-aminophenyl)-3-[3-(4-methoxyphenyl)-4-oxo-2,4-dihydroindeno[1,2-c]pyrazol-5-yl]urea (3% inhibition of EGFR; 42% inhibition of KDR); 1-(4-hydroxyphenyl)-3-[3-(4-methoxyphenyl)-4-oxo-2,4-dihydroindeno[1,2-c]pyrazol-5-yl]urea (44% inhibition of KDR; 7% inhibition of EGFR); 1-[3-(1,3-benzodioxol-5-yl)-4-oxo-2,4-dihydroindeno[1,2-c]pyrazol-5-yl]-3-(4-hydroxyphenyl)urea (4% inhibition of EGFR; 70% inhibition of KDR); AAL 993 (30% inhibition of EGFR; 95% inhibition of KDR); erlotinib; Tarceva (38% inhibition of KDR; 81% inhibition of EGFR)
Source tissue: A-431 cell
Crystal structure: EGFR tyrosine kinase domain in complex with erlotinib
Application: drug development (series of indenopyrazoles designed and synthesized as EGFR tyrosine kinase inhibitors by in silico highthroughput screening); drug development (series of indenopyrazoles designed and synthesized as KDR inhibitors by in silico highthroughput screening)
Names used: EGFR tyrosine kinase; erb-B1; HER-1; KDR; VEGFR-2 tyrosine kinase

Xu, G.; Searle, L.L.; Hughes, T.V.; Beck, A.K.; Connolly, P.J.; Abad, M.C.; Neeper, M.P.; Struble, G.T.; Springer, B.A.; Emanuel, S.L.; Gruninger, R.H.; Pandey, N.; Adams, M.; Moreno-Mazza, S.; Fuentes-Pesquera, A.R.; Middleton, S.A.; Greenberger, L.M. Discovery of novel 4-amino-6-arylaminopyrimidine-5-carbaldehyde oximes as dual inhibitors of EGFR and ErbB-2 protein tyrosine kinases (2008), Bioorg. Med. Chem. Lett., 18, 3495-3499.
Organisms: Homo sapiens
Protein: EGFR (P00533), ERBB2 (P04626)
Inhibitors (-): 3-[[5-([6-amino-5-[(E)-(methoxyimino)methyl]pyrimidin-4-yl]amino)-1H-indazol-1-yl]methyl]benzonitrile; 4-amino-6-(1H-indazol-5-ylamino)pyrimidine-5-carbaldehyde O-methyloxime; 4-amino-6-([3-chloro-4-[(3,5-difluorobenzyl)oxy]phenyl]amino)pyrimidine-5-carbaldehyde O-methyloxime; 4-amino-6-([3-chloro-4-[(3-fluorobenzyl)oxy]phenyl]amino)pyrimidine-5-carbaldehyde O-methyloxime; 4-amino-6-[(1-benzyl-1H-indazol-5-yl)amino]pyrimidine-5-carbaldehyde O-methyloxime; 4-amino-6-[(3-bromophenyl)amino]pyrimidine-5-carbaldehyde O-methyloxime; 4-amino-6-[(3-chloro-4-fluorobenzyl)amino]pyrimidine-5-carbaldehyde O-methyloxime; 4-amino-6-[(3-chloro-4-fluorophenyl)amino]pyrimidine-5-carbaldehyde O-methyloxime; 4-amino-6-[[1-(3-chlorobenzyl)-1H-indazol-5-yl]amino]pyrimidine-5-carbaldehyde O-methyloxime; 4-amino-6-[[1-(3-fluorobenzyl)-1H-indazol-5-yl]amino]pyrimidine-5-carbaldehyde O-(1-methylethyl)oxime; 4-amino-6-[[1-(3-fluorobenzyl)-1H-indazol-5-yl]amino]pyrimidine-5-carbaldehyde O-(2-methoxybenzyl)oxime; 4-amino-6-[[1-(3-fluorobenzyl)-1H-indazol-5-yl]amino]pyrimidine-5-carbaldehyde O-(2-methoxyethyl)oxime; 4-amino-6-[[1-(3-fluorobenzyl)-1H-indazol-5-yl]amino]pyrimidine-5-carbaldehyde O-(2-methylpropyl)oxime; 4-amino-6-[[1-(3-fluorobenzyl)-1H-indazol-5-yl]amino]pyrimidine-5-carbaldehyde O-benzyloxime; 4-amino-6-[[1-(3-fluorobenzyl)-1H-indazol-5-yl]amino]pyrimidine-5-carbaldehyde O-ethyloxime; 4-amino-6-[[1-(3-fluorobenzyl)-1H-indazol-5-yl]amino]pyrimidine-5-carbaldehyde O-methyloxime; 4-amino-6-[[1-(3-fluorobenzyl)-1H-indazol-5-yl]amino]pyrimidine-5-carbaldehyde oxime; 4-amino-6-[[1-(3-fluorobenzyl)-1H-indol-5-yl]amino]pyrimidine-5-carbaldehyde O-methyloxime; 4-amino-6-[[1-(3-fluorobenzyl)-2,3-dihydro-1H-indol-5-yl]amino]pyrimidine-5-carbaldehyde O-methyloxime; 4-amino-6-[[1-(3-methoxybenzyl)-1H-indazol-5-yl]amino]pyrimidine-5-carbaldehyde O-methyloxime; 4-amino-6-[[1-(4-fluorobenzyl)-1H-indazol-5-yl]amino]pyrimidine-5-carbaldehyde O-methyloxime; 4-amino-6-[[2-(3-fluorobenzyl)-1H-benzimidazol-5-yl]amino]pyrimidine-5-carbaldehyde O-methyloxime; 4-amino-6-[[4-(benzyloxy)-3-chlorophenyl]amino]pyrimidine-5-carbaldehyde O-methyloxime; 4-[[1-(3-fluorobenzyl)-1H-indazol-5-yl]amino]-6-(methylamino)pyrimidine-5-carbaldehyde O-methyloxime (39% inhibition of ErbB-2 at 0.01 mM; 48% inhibition of EGFR at 0.002 mM)
IC50: 0.000005 mM for 4-amino-6-[[1-(3-fluorobenzyl)-1H-indazol-5-yl]amino]pyrimidine-5-carbaldehyde O-ethyloxime; 0.000006 mM for 4-amino-6-[[1-(3-fluorobenzyl)-1H-indazol-5-yl]amino]pyrimidine-5-carbaldehyde O-(2-methoxyethyl)oxime; 0.000007 mM for 4-amino-6-[[1-(3-fluorobenzyl)-1H-indazol-5-yl]amino]pyrimidine-5-carbaldehyde O-ethyloxime; 0.000012 mM for 4-amino-6-([3-chloro-4-[(3-fluorobenzyl)oxy]phenyl]amino)pyrimidine-5-carbaldehyde O-methyloxime; 0.000012 mM for 4-amino-6-[[1-(3-fluorobenzyl)-1H-indazol-5-yl]amino]pyrimidine-5-carbaldehyde oxime; 0.000013 mM for 4-amino-6-[[1-(3-fluorobenzyl)-1H-indol-5-yl]amino]pyrimidine-5-carbaldehyde O-methyloxime; 0.000014 mM for 4-amino-6-[[1-(3-fluorobenzyl)-1H-indazol-5-yl]amino]pyrimidine-5-carbaldehyde O-(1-methylethyl)oxime; 0.000014 mM for 4-amino-6-[[1-(3-fluorobenzyl)-1H-indazol-5-yl]amino]pyrimidine-5-carbaldehyde O-(2-methoxyethyl)oxime; 0.000016 mM for 4-amino-6-[[4-(benzyloxy)-3-chlorophenyl]amino]pyrimidine-5-carbaldehyde O-methyloxime; 0.000018 mM for 4-amino-6-([3-chloro-4-[(3-fluorobenzyl)oxy]phenyl]amino)pyrimidine-5-carbaldehyde O-methyloxime; 0.00002 mM for 3-[[5-([6-amino-5-[(E)-(methoxyimino)methyl]pyrimidin-4-yl]amino)-1H-indazol-1-yl]methyl]benzonitrile; 0.000022 mM for 4-amino-6-[(1-benzyl-1H-indazol-5-yl)amino]pyrimidine-5-carbaldehyde O-methyloxime; 0.000023 mM for 4-amino-6-[[1-(3-chlorobenzyl)-1H-indazol-5-yl]amino]pyrimidine-5-carbaldehyde O-methyloxime; 0.000023 mM for 4-amino-6-[[1-(3-fluorobenzyl)-1H-indazol-5-yl]amino]pyrimidine-5-carbaldehyde O-benzyloxime; 0.000025 mM for 4-amino-6-[[1-(3-fluorobenzyl)-1H-indazol-5-yl]amino]pyrimidine-5-carbaldehyde O-(1-methylethyl)oxime; 0.000027 mM for 4-amino-6-[[1-(3-fluorobenzyl)-1H-indol-5-yl]amino]pyrimidine-5-carbaldehyde O-methyloxime; 0.00003 mM for 4-amino-6-[[1-(3-chlorobenzyl)-1H-indazol-5-yl]amino]pyrimidine-5-carbaldehyde O-methyloxime; 0.000032 mM for 4-amino-6-[[1-(3-fluorobenzyl)-1H-indazol-5-yl]amino]pyrimidine-5-carbaldehyde O-(2-methylpropyl)oxime; 0.000033 mM for 4-amino-6-([3-chloro-4-[(3,5-difluorobenzyl)oxy]phenyl]amino)pyrimidine-5-carbaldehyde O-methyloxime; 0.000042 mM for 4-amino-6-[[1-(3-fluorobenzyl)-1H-indazol-5-yl]amino]pyrimidine-5-carbaldehyde oxime; 0.000044 mM for 3-[[5-([6-amino-5-[(E)-(methoxyimino)methyl]pyrimidin-4-yl]amino)-1H-indazol-1-yl]methyl]benzonitrile; 0.000044 mM for 4-amino-6-[(1-benzyl-1H-indazol-5-yl)amino]pyrimidine-5-carbaldehyde O-methyloxime; 0.000047 mM for 4-amino-6-[[1-(3-fluorobenzyl)-1H-indazol-5-yl]amino]pyrimidine-5-carbaldehyde O-(2-methoxybenzyl)oxime; 0.000048 mM for 4-amino-6-[[2-(3-fluorobenzyl)-1H-benzimidazol-5-yl]amino]pyrimidine-5-carbaldehyde O-methyloxime; 0.000057 mM for 4-amino-6-[[1-(3-fluorobenzyl)-2,3-dihydro-1H-indol-5-yl]amino]pyrimidine-5-carbaldehyde O-methyloxime; 0.000076 mM for 4-amino-6-[[2-(3-fluorobenzyl)-1H-benzimidazol-5-yl]amino]pyrimidine-5-carbaldehyde O-methyloxime; 0.000095 mM for 4-amino-6-[[1-(3-fluorobenzyl)-1H-indazol-5-yl]amino]pyrimidine-5-carbaldehyde O-benzyloxime; 0.000104 mM for 4-amino-6-[[1-(4-fluorobenzyl)-1H-indazol-5-yl]amino]pyrimidine-5-carbaldehyde O-methyloxime; 0.000153 mM for 4-amino-6-[[4-(benzyloxy)-3-chlorophenyl]amino]pyrimidine-5-carbaldehyde O-methyloxime; 0.000173 mM for 4-amino-6-[[1-(3-fluorobenzyl)-1H-indazol-5-yl]amino]pyrimidine-5-carbaldehyde O-(2-methylpropyl)oxime; 0.000189 mM for 4-amino-6-[[1-(4-fluorobenzyl)-1H-indazol-5-yl]amino]pyrimidine-5-carbaldehyde O-methyloxime; 0.000255 mM for 4-amino-6-[[1-(3-fluorobenzyl)-2,3-dihydro-1H-indol-5-yl]amino]pyrimidine-5-carbaldehyde O-methyloxime; 0.000267 mM for 4-amino-6-[[1-(3-methoxybenzyl)-1H-indazol-5-yl]amino]pyrimidine-5-carbaldehyde O-methyloxime; 0.000306 mM for 4-amino-6-(1H-indazol-5-ylamino)pyrimidine-5-carbaldehyde O-methyloxime; 0.000435 mM for 4-amino-6-[[1-(3-fluorobenzyl)-1H-indazol-5-yl]amino]pyrimidine-5-carbaldehyde O-(2-methoxybenzyl)oxime; 0.001123 mM for 4-amino-6-[(3-chloro-4-fluorobenzyl)amino]pyrimidine-5-carbaldehyde O-methyloxime
IC50: 0.004123 mM for 4-amino-6-(1H-indazol-5-ylamino)pyrimidine-5-carbaldehyde O-methyloxime; 0.00522 mM for 4-amino-6-[(3-chloro-4-fluorobenzyl)amino]pyrimidine-5-carbaldehyde O-methyloxime
Source tissue: BT-474 cell; SK-BR-3 cell
Crystal structure: complex of 4-aminopyrimidine-5-carbaldehyde oxime with EGFR, at 2.3 A resolution. NH2 makes key hydrogen bonding interaction with backbone C=O of Met 793
Application: drug development (novel series of 4-aminopyrimidine-5-carbaldehyde oximes that are potent and selective inhibitors of both EGFR and ErbB-2 tyrosine kinases)
Names used: Egfr; ErbB-1; ErbB-2; erbB2 receptor tyrosine kinase; Her-2

Barlaam, B.; Ballard, P.; Bradbury, R.H.; Ducray, R.; Germain, H.; Hickinson, D.M.; Hudson, K.; Kettle, J.G.; Klinowska, T.; Magnien, F.; Ogilvie, D.J.; Olivier, A.; Pearson, S.E.; Scott, J.S.; Suleman, A.; Trigwell, C.B.; Vautier, M.; Whittaker, R.D.; Wood, R. A new series of neutral 5-substituted 4-anilinoquinazolines as potent, orally active inhibitors of erbB2 receptor tyrosine kinase (2008), Bioorg. Med. Chem. Lett., 18, 674-678.
Organisms: Homo sapiens
Inhibitors (-): (2R)-2-[(4-[[3-chloro-4-(pyridin-2-ylmethoxy)phenyl]amino]quinazolin-5-yl)oxy]-N,N-dimethylpropanamide; (2R)-2-[(4-[[3-chloro-4-(pyridin-2-ylmethoxy)phenyl]amino]quinazolin-5-yl)oxy]-N-(2-hydroxyethyl)-N-methylpropanamide; (2R)-2-[(4-[[3-chloro-4-(pyridin-2-ylmethoxy)phenyl]amino]quinazolin-5-yl)oxy]-N-methylpropanamide; (2R)-N,N-dimethyl-2-[[4-([3-methyl-4-[(6-methylpyridin-3-yl)oxy]phenyl]amino)quinazolin-5-yl]oxy]propanamide; (2R)-N-(2-hydroxyethyl)-2-[[4-([3-methyl-4-[(6-methylpyridin-3-yl)oxy]phenyl]amino)quinazolin-5-yl]oxy]propanamide; (2R)-N-(2-hydroxyethyl)-N-methyl-2-[[4-([3-methyl-4-[(6-methylpyridin-3-yl)oxy]phenyl]amino)quinazolin-5-yl]oxy]propanamide; (2R)-N-(2-methoxyethyl)-N-methyl-2-[[4-([3-methyl-4-[(6-methylpyridin-3-yl)oxy]phenyl]amino)quinazolin-5-yl]oxy]propanamide; (2S)-2-[(4-[[3-chloro-4-(pyridin-2-ylmethoxy)phenyl]amino]quinazolin-5-yl)oxy]-N,N-dimethylpropanamide; (2S)-2-[(4-[[3-chloro-4-(pyridin-2-ylmethoxy)phenyl]amino]quinazolin-5-yl)oxy]-N-(2-hydroxyethyl)-N-methylpropanamide; (2S)-N,N-dimethyl-2-[[4-([3-methyl-4-[(6-methylpyridin-3-yl)oxy]phenyl]amino)quinazolin-5-yl]oxy]propanamide; (2S)-N-(2-hydroxyethyl)-N-methyl-2-[[4-([3-methyl-4-[(6-methylpyridin-3-yl)oxy]phenyl]amino)quinazolin-5-yl]oxy]propanamide; 2-[(4-[[3-chloro-4-(pyridin-2-ylmethoxy)phenyl]amino]quinazolin-5-yl)oxy]-N-(2-hydroxyethyl)-N-methylacetamide; 2-[(4-[[3-chloro-4-(pyridin-2-ylmethoxy)phenyl]amino]quinazolin-5-yl)oxy]acetamide; N-(2-hydroxyethyl)-N-methyl-2-[[4-([3-methyl-4-[(6-methylpyridin-3-yl)oxy]phenyl]amino)quinazolin-5-yl]oxy]acetamide; N-[3-chloro-4-(pyridin-2-ylmethoxy)phenyl]-5-(2-morpholin-4-yl-2-oxoethoxy)quinazolin-4-amine; N-[3-chloro-4-(pyridin-2-ylmethoxy)phenyl]-5-[(1R)-1-methyl-2-morpholin-4-yl-2-oxoethoxy]quinazolin-4-amine; N-[3-chloro-4-(pyridin-2-ylmethoxy)phenyl]-5-[2-(4-methylpiperazin-1-yl)-2-oxoethoxy]quinazolin-4-amine; N-[3-chloro-4-[(6-methylpyridin-3-yl)oxy]phenyl]-5-[(1R)-1-methyl-2-morpholin-4-yl-2-oxoethoxy]quinazolin-4-amine; N-[3-methoxy-4-[(6-methylpyridin-3-yl)oxy]phenyl]-5-[(1R)-1-methyl-2-morpholin-4-yl-2-oxoethoxy]quinazolin-4-amine; N-[3-methyl-4-[(6-methylpyridin-3-yl)oxy]phenyl]-5-[(1R)-1-methyl-2-morpholin-4-yl-2-oxoethoxy]quinazolin-4-amine; N-[3-methyl-4-[(6-methylpyridin-3-yl)oxy]phenyl]-5-[(1S)-1-methyl-2-morpholin-4-yl-2-oxoethoxy]quinazolin-4-amine
IC50: 0.000019 mM for N-[3-chloro-4-(pyridin-2-ylmethoxy)phenyl]-5-[(1R)-1-methyl-2-morpholin-4-yl-2-oxoethoxy]quinazolin-4-amine (inhibition versus erbB2 cellular autophosphorylation in MCF-7 cells); 0.000022 mM for N-[3-methyl-4-[(6-methylpyridin-3-yl)oxy]phenyl]-5-[(1R)-1-methyl-2-morpholin-4-yl-2-oxoethoxy]quinazolin-4-amine (inhibition versus erbB2 cellular autophosphorylation in MCF-7 cells); 0.000023 mM for (2R)-N,N-dimethyl-2-[[4-([3-methyl-4-[(6-methylpyridin-3-yl)oxy]phenyl]amino)quinazolin-5-yl]oxy]propanamide (inhibition versus erbB2 cellular autophosphorylation in MCF-7 cells); 0.000023 mM for N-[3-methoxy-4-[(6-methylpyridin-3-yl)oxy]phenyl]-5-[(1R)-1-methyl-2-morpholin-4-yl-2-oxoethoxy]quinazolin-4-amine (inhibition versus erbB2 cellular autophosphorylation in MCF-7 cells); 0.000027 mM for N-[3-chloro-4-[(6-methylpyridin-3-yl)oxy]phenyl]-5-[(1R)-1-methyl-2-morpholin-4-yl-2-oxoethoxy]quinazolin-4-amine (inhibition versus erbB2 cellular autophosphorylation in MCF-7 cells); 0.00003 mM for (2S)-N,N-dimethyl-2-[[4-([3-methyl-4-[(6-methylpyridin-3-yl)oxy]phenyl]amino)quinazolin-5-yl]oxy]propanamide (inhibition versus erbB2 cellular autophosphorylation in MCF-7 cells); 0.000031 mM for (2R)-2-[(4-[[3-chloro-4-(pyridin-2-ylmethoxy)phenyl]amino]quinazolin-5-yl)oxy]-N-(2-hydroxyethyl)-N-methylpropanamide (inhibition versus erbB2 cellular autophosphorylation in MCF-7 cells); 0.000034 mM for (2R)-2-[(4-[[3-chloro-4-(pyridin-2-ylmethoxy)phenyl]amino]quinazolin-5-yl)oxy]-N,N-dimethylpropanamide (inhibition versus erbB2 cellular autophosphorylation in MCF-7 cells); 0.000035 mM for N-[3-methyl-4-[(6-methylpyridin-3-yl)oxy]phenyl]-5-[(1S)-1-methyl-2-morpholin-4-yl-2-oxoethoxy]quinazolin-4-amine (inhibition versus erbB2 cellular autophosphorylation in MCF-7 cells); 0.000043 mM for (2S)-2-[(4-[[3-chloro-4-(pyridin-2-ylmethoxy)phenyl]amino]quinazolin-5-yl)oxy]-N,N-dimethylpropanamide (inhibition versus erbB2 cellular autophosphorylation in MCF-7 cells); 0.000066 mM for (2R)-2-[(4-[[3-chloro-4-(pyridin-2-ylmethoxy)phenyl]amino]quinazolin-5-yl)oxy]-N-methylpropanamide (inhibition versus erbB2 cellular autophosphorylation in MCF-7 cells); 0.000069 mM for (2R)-N-(2-hydroxyethyl)-N-methyl-2-[[4-([3-methyl-4-[(6-methylpyridin-3-yl)oxy]phenyl]amino)quinazolin-5-yl]oxy]propanamide (inhibition versus erbB2 cellular autophosphorylation in MCF-7 cells); 0.000078 mM for (2S)-N-(2-hydroxyethyl)-N-methyl-2-[[4-([3-methyl-4-[(6-methylpyridin-3-yl)oxy]phenyl]amino)quinazolin-5-yl]oxy]propanamide (inhibition versus erbB2 cellular autophosphorylation in MCF-7 cells); 0.000079 mM for (2S)-2-[(4-[[3-chloro-4-(pyridin-2-ylmethoxy)phenyl]amino]quinazolin-5-yl)oxy]-N-(2-hydroxyethyl)-N-methylpropanamide (inhibition versus erbB2 cellular autophosphorylation in MCF-7 cells); 0.0001 mM for (2R)-2-[(4-[[3-chloro-4-(pyridin-2-ylmethoxy)phenyl]amino]quinazolin-5-yl)oxy]-N,N-dimethylpropanamide (inhibition of erbB2 in a mouse BT474C xenograft model); 0.00012 mM for (2R)-N-(2-methoxyethyl)-N-methyl-2-[[4-([3-methyl-4-[(6-methylpyridin-3-yl)oxy]phenyl]amino)quinazolin-5-yl]oxy]propanamide (inhibition versus erbB2 cellular autophosphorylation in MCF-7 cells); 0.00012 mM for 2-[(4-[[3-chloro-4-(pyridin-2-ylmethoxy)phenyl]amino]quinazolin-5-yl)oxy]-N-(2-hydroxyethyl)-N-methylacetamide (inhibition versus erbB2 cellular autophosphorylation in MCF-7 cells); 0.00013 mM for N-(2-hydroxyethyl)-N-methyl-2-[[4-([3-methyl-4-[(6-methylpyridin-3-yl)oxy]phenyl]amino)quinazolin-5-yl]oxy]acetamide (inhibition versus erbB2 cellular autophosphorylation in MCF-7 cells); 0.00014 mM for N-[3-chloro-4-(pyridin-2-ylmethoxy)phenyl]-5-(2-morpholin-4-yl-2-oxoethoxy)quinazolin-4-amine (inhibition versus erbB2 cellular autophosphorylation in MCF-7 cells); 0.00018 mM for 2-[(4-[[3-chloro-4-(pyridin-2-ylmethoxy)phenyl]amino]quinazolin-5-yl)oxy]acetamide (inhibition versus erbB2 cellular autophosphorylation in MCF-7 cells); 0.0002 mM for (2R)-N-(2-hydroxyethyl)-2-[[4-([3-methyl-4-[(6-methylpyridin-3-yl)oxy]phenyl]amino)quinazolin-5-yl]oxy]propanamide (inhibition versus erbB2 cellular autophosphorylation in MCF-7 cells)
IC50: 0.00027 mM for (2R)-N-(2-hydroxyethyl)-N-methyl-2-[[4-([3-methyl-4-[(6-methylpyridin-3-yl)oxy]phenyl]amino)quinazolin-5-yl]oxy]propanamide (inhibition of erbB2 in a mouse BT474C xenograft model); 0.00032 mM for (2R)-N,N-dimethyl-2-[[4-([3-methyl-4-[(6-methylpyridin-3-yl)oxy]phenyl]amino)quinazolin-5-yl]oxy]propanamide (inhibition of erbB2 in a mouse BT474C xenograft model); 0.00035 mM for N-[3-chloro-4-(pyridin-2-ylmethoxy)phenyl]-5-[2-(4-methylpiperazin-1-yl)-2-oxoethoxy]quinazolin-4-amine (inhibition versus erbB2 cellular autophosphorylation in MCF-7 cells); 0.001 mM for (2R)-2-[(4-[[3-chloro-4-(pyridin-2-ylmethoxy)phenyl]amino]quinazolin-5-yl)oxy]-N,N-dimethylpropanamide (inhibition of erbB2 in KB cells); 0.0027 mM for (2R)-N,N-dimethyl-2-[[4-([3-methyl-4-[(6-methylpyridin-3-yl)oxy]phenyl]amino)quinazolin-5-yl]oxy]propanamide (inhibition of erbB2 in KB cells); 0.023 mM for (2R)-N-(2-hydroxyethyl)-N-methyl-2-[[4-([3-methyl-4-[(6-methylpyridin-3-yl)oxy]phenyl]amino)quinazolin-5-yl]oxy]propanamide (inhibition of erbB2 in KB cells)
Source tissue: KB cell; MCF-7 cell
Names used: erbB2 receptor tyrosine kinase

Mudduluru, G.; Allgayer, H. The human receptor tyrosine kinase Axl gene - promoter characterization and regulation of constitutive expression by Sp1, Sp3 and CpG methylation (2008), Biosci. Rep., 28, 161-176.
Organisms: Drosophila sp. (in: flies), Homo sapiens
Protein: AXL (P30530) [Homo sapiens]
Activators (+): 5-aza-2'-deoxycytidine (demethylation by 5-aza-2'-deoxycytidine upregulates Axl and Sp3 expression in low-Axl-expressing Colo206f/WiDr cells, but not in high-Axl-expressing Rko cells) [Homo sapiens]; exogenous expression of Sp1/Sp3 increases Axl promoter activity [Drosophila sp. (in: flies)]; two sites (Sp a and Sp b) proximal to the translation start site are indispensable for Axl promoter activity, whereas mutation of three additional upstream motifs (Sp c, Sp d and Sp e) is of additional relevance [Homo sapiens]
Inhibitors (-): mithramycin (inhibits binding of Sp factors to GC-rich sites, dramatically reduces Axl promoter activity and Axl, Sp1 and Sp3 expression) [Homo sapiens]; siRNA (use of Sp1/Sp3 siRNAs significantly reducs Axl promoter activity and protein levels in Rko and HeLa cells) [Homo sapiens]
Source tissue: HCT-116 cell [Homo sapiens]; HeLa cell [Homo sapiens]; Colo-206F/WiDr cell [Homo sapiens]; SCHNEIDER SL2-cell [Drosophila sp. (in: flies)]; RKO cell [Homo sapiens]
Variants: mutation of all motifs abolishes binding of Sp1 and Sp3 [Homo sapiens]
Application: medicine (Axl gene expression in cancer cells is constitutively driven by Sp1/Sp3 bound to five core promoter motifs, and is restricted by methylation within/around Sp-binding sites) [Homo sapiens]
Names used: Axl [Drosophila sp. (in: flies), Homo sapiens]; receptor tyrosine kinase [Drosophila sp. (in: flies), Homo sapiens]

Hong, C.C.; Lay, J.D.; Huang, J.S.; Cheng, A.L.; Tang, J.L.; Lin, M.T.; Lai, G.M.; Chuang, S.E. Receptor tyrosine kinase AXL is induced by chemotherapy drugs and overexpression of AXL confers drug resistance in acute myeloid leukemia (2008), Cancer Lett., 268, 314-324.
Organisms: Homo sapiens
Activators (+): cisplatin (AXL can be induced by chemotherapy drugs in acute myeloid leukemia U937 cells and this induction is dependent on the CCWGG methylation status of the AXL promoter); doxorubicin (AXL can be induced by chemotherapy drugs in acute myeloid leukemia U937 cells and this induction is dependent on the CCWGG methylation status of the AXL promoter); Gas6 (in U937 cells ectopically overexpressing AXL, addition of exogenous Gas6 induces AXL phosphorylation and activation of the Akt and ERK1/2 survival pathways. The Gas6-AXL activation pathway of drug resistance is associated with increased expression of Bcl-2 and Twist); VP16 (AXL can be induced by chemotherapy drugs in acute myeloid leukemia U937 cells and this induction is dependent on the CCWGG methylation status of the AXL promoter)
Source tissue: leukemia cell (from peripheral bloods or bone marrows); U-937 cell
Cloning: ligated into the pcDNA3 vector. Introduction of the AXL recombinant plasmid and shRNA expression vector into U937 cells
Application: medicine (AXL is overexpressed in leukemia cells isolated from acute myeloid leukemia patients who develop drug resistance after chemotherapy. Upregulation of AXL by chemotherapy may induce drug resistance in acute myeloid leukemia in the presence of Gas6 stimulation)
Names used: Axl; receptor tyrosine kinase

Boulay, A.; Breuleux, M.; Stephan, C.; Fux, C.; Brisken, C.; Fiche, M.; Wartmann, M.; Stumm, M.; Lane, H.A.; Hynes, N.E. The Ret receptor tyrosine kinase pathway functionally interacts with the ERalpha pathway in breast cancer (2008), Cancer Res., 68, 3743-3751.
Organisms: Homo sapiens
Activators (+): estrogen (induces Ret expression); glial-derived neutrophic factor (triggers signaling pathway activation in breast tumor cell lines in a Ret-dependent manner. 10 ng/mL glial-derived neutrophic factor alone or in combination with 100ng/mL glial-derived neutrophic factor receptor alpha1 is the optimal concentration promoting activation of downstream signaling in breast cancer cell lines)
Inhibitors (-): NVP-BBT594; siRNA
Source tissue: BT-474 cell (moderate expression); MCF-7 cell (high expression); MDA-MB-361 cell (high expression); MDA-MB-453 cell (moderate expression); high expression in MDA-MB-134 cell, MDA-MB-175 cell, HCC-1419 cell and HCC-2218 cell. no expression in HCC1937 cell, HCC1954 cell, MDA-MB231 cell and MDA-MB468 cell; SK-BR-3 cell (moderate expression); T-47D cell (moderate expression)
Cloning: Ret9-MEN2A overexpressed in NIH-3T3 cells
Application: medicine (Ret is expressed in primary breast tumors and is functional in a panel of breast tumor cell lines, in particular, cell lines characterized for their dependence on endocrine signaling. Ret signaling stimulates anchorage-independent proliferation of breast cancer cells. Functional interaction with estrogen receptor alpha signaling in vitro strengthens the potential of Ret pathway inhibition in a combination approach with endocrine therapy)
Names used: Ret receptor tyrosine kinase; Ret51; Ret9